Organism: Trichoderma reesei (Filamentous fungus) (Hypocrea jecorina)

Member: Alpha-L-arabinofuranosidase, gene abf1, UniProt Q92455, EC 3.2.1.55
  Hydrolysis of terminal non-reducing alpha-L-arabinofuranoside residues in alpha-L-arabinosides.

Pathway: L-arabinan degradation (glycan metabolism) in Trichoderma reesei (Filamentous fungus) (Hypocrea jecorina).
